A compound

[Properties]
- Formula: C5H6N2O5R2

[Reactions]
- Peptide L-aspartate + 2-Oxoglutarate + Oxygen <=> this compound + Succinate + CO2 (R04073, EC 1.14.11.16)

The compound described above: Peptide 3-hydroxy-L-aspartate
KEGG compound C03957

[Comment]
- Generic compound in reaction hierarchy

[Cross-references]
- PubChem: 6678
- ChEBI: 17427
